Creatine Biosynthesis in Homo sapiens
Subsystem of Bordbar2011_TissueSpecific-Myocyte_MetablicNetwork (BioModels MODEL1111070002), a genome-scale metabolic model of Homo sapiens. It holds 7 reactions and 11 genes.

reaction | equation | compartment | EC | gene rule | PMID
CREATt2b: Creatine Na+ symporter, blood to cytosol | Creatine [blood] + Sodium [blood] <=> Creatine [cytoplasm] + Sodium [cytoplasm] | several | - | NM_005629.1 | -
CREATK: creatine kinase | ATP + Creatine <=> ADP + Phosphocreatine | cytoplasm | - | (NM_001823.3 and NM_001824.2) or NM_001823.3 or NM_001824.2 | -
CRTNPD: creatine phosphate dephosphorylation, spontaneous | Phosphocreatine => Creatinine + H+ + Phosphate | cytoplasm | - | - | -
CREATtm: Creatine transport to/from mitochondria via diffusion | Creatine [cytoplasm] => Creatine [mitochondrion] | several | - | - | -
CREATKm: creatine kinase, mitochondrial | ATP + Creatine <=> ADP + Phosphocreatine | mitochondrion | - | NM_001099735.1 or NM_001015001.1 or NM_001825.2 or NM_001099736.1 or NM_020990.3 | -
GACMTR: guanidinoacetate N-methyltransferase | S-Adenosyl-L-methionine + Glycocyamine <=> S-Adenosyl-L-homocysteine + Creatine + H+ | cytoplasm | - | NM_000156.4 or NM_138924.1 | -
GLYATF: glycine amidinotransferase | Glycocyamine + L-Ornithine <=> L-Arginine + Glycine | cytoplasm | - | NM_001482.2 | -

Genes: NM_001823.3, NM_001824.2, NM_001099735.1, NM_001015001.1, NM_001825.2, NM_001099736.1, NM_020990.3, NM_005629.1, NM_000156.4, NM_138924.1, NM_001482.2